Cellular junctions in intestinal epithelium
Role of Rho kinase signal pathway in inflammatory bowel disease. Yuan Huang, et al. Int J Clin Exp Med. 2015;8(3):3089-3097. PMC4443031, F2

Cellular junctions in intestinal epithelium. It consists of TJ, AJ and desmosome. The TJ complex comprises transmembrane proteins such as occluding, claudin, JAM and intracellular proteins like ZO. The MLCK and F-actin can be regulated by Rho kinase.

Possible Homo sapiens genes, matched automatically to the figure's text: MYH14, MYO6, MYO10, MYO16, MYO19, MYH1, MYH10, MYH11, MYH13, MYH15, MYH16, MYH2, MYH3, MYH4, MYH6, MYH7, MYH7B, MYH8, MYH9, MYO1A, MYO1B, MYO1C, MYO1D, MYO1E, MYO1F, MYO1G, MYO1H, MYO3A, MYO3B, MYO5A, MYO5B, MYO5C, MYO7A, MYO7B, MYO9A, MYO9B, MYO15A, MYO15B, MYO18A, MYO18B, MYL1, MYL3, MYL4, MYL6, MYL6B, MYL10, MYL12A, MYL12B, MYL2, MYL5, MYL7, MYL9, MYL11, TJP1, ACTA1, ACTA2, ACTB, ACTC1, ACTG1, ACTG2, F11R, MYLK, MYLK2, MYLK3, CDH1, FZR1, CTNNB1, DSG1, DSG2, DSG3, DSG4
